# small nucleolar RNA SNORD22
KEGG ortholog K26294
Symbol: SNORD22, U22

[Genes in model organisms]
Homo sapiens (human): 124900306, SNORD22
Mus musculus (house mouse): Snord22
Rattus norvegicus (rat): 120100233
